Pathway: tRNA modification
Organism: Burkholderia mallei (strain NCTC 10247)

Class: tRNA modification

Member: tRNA-cytidine(32) 2-sulfurtransferase, gene ttcA (BMA10247_2245), UniProt A3MND8, EC 2.8.1.-
  cytidine(32) in tRNA + S-sulfanyl-L-cysteinyl-[cysteine desulfurase] + AH2 + ATP => 2-thiocytidine(32) in tRNA + L-cysteinyl-[cysteine desulfurase] + A + AMP + diphosphate + H(+) [RHEA:57048]
  Cofactors: Mg(2+), [4Fe-4S] cluster
  Location: Cytoplasm
  Function: Catalyzes the ATP-dependent 2-thiolation of cytidine in position 32 of tRNA, to form 2-thiocytidine (s(2)C32). The sulfur atoms are provided by the cysteine/cysteine desulfurase (IscS) system.
  Evidence for the pathway: by sequence model
